Reactions of EC class 6.3.2 outside named pathways (BKMS-react)

- indoleacetate-lysine synthetase (EC 6.3.2.20): ATP + (indol-3-yl)acetate + L-lysine = ADP + phosphate + N6-[(indol-3-yl)acetyl]-L-lysine
   note: natural substrates
   ids: KEGG R03095; MetaCyc INDOLEACETATE--LYSINE-LIGASE-RXN; BRENDA BR113
- tyrosine-arginine ligase (EC 6.3.2.24): ATP + L-tyrosine + L-arginine = AMP + diphosphate + L-tyrosyl-L-arginine
   note: natural substrates
   ids: KEGG R00735; MetaCyc TYROSINE--ARGININE-LIGASE-RXN; SABIO-RK 1098; BRENDA BR48387
- tubulin-glutamate ligase (EC 6.3.2.61): ATP + [tubulin]-L-glutamate + L-glutamate = [tubulin]-(gamma-L-glutamyl)-L-glutamate + ADP + phosphate
   note: natural substrates
   ids: MetaCyc RXN-20880; BRENDA BR49098
- UDP-N-acetylmuramoyl-L-alanyl-D-glutamate-D-lysine ligase (EC 6.3.2.37): ATP + UDP-N-acetyl-alpha-D-muramoyl-L-alanyl-D-glutamate + D-lysine = ADP + phosphate + UDP-N-acetyl-alpha-D-muramoyl-L-alanyl-gamma-D-glutamyl-Nepsilon-D-lysine
   note: natural substrates
   ids: MetaCyc RXN-12042; BRENDA BR49632
- beta-citrylglutamate synthase (EC 6.3.2.B11): ATP + citrate + L-glutamate = ADP + phosphate + N-citryl-L-glutamate
   note: natural substrates
   ids: MetaCyc RXN-15266; BRENDA BR50904
- N-acetylaspartylglutamate synthase (EC 6.3.2.41); N-acetylaspartylglutamylglutamate synthase (EC 6.3.2.42): ATP + N-acetyl-L-aspartate + L-glutamate = ADP + phosphate + N-acetyl-L-aspartyl-L-glutamate
   note: natural substrates
   ids: MetaCyc RXN-15265; BRENDA BR50905
- N-acetylaspartylglutamylglutamate synthase (EC 6.3.2.42): 2 ATP + N-acetyl-L-aspartate + 2 L-glutamate = 2 ADP + 2 phosphate + N-acetyl-L-aspartyl-L-glutamyl-L-glutamate
   note: natural substrates
   ids: MetaCyc RXN-15267; BRENDA BR51012
- tenuazonic acid synthetase (EC 6.3.2.50): ATP + L-isoleucine + acetoacetyl-CoA = AMP + diphosphate + tenuazonic acid + CoA
   note: natural substrates
   ids: MetaCyc RXN-18314; BRENDA BR52071
- jasmonoyl-L-amino acid ligase (EC 6.3.2.52): ATP + jasmonate + an L-amino acid = AMP + diphosphate + a jasmonoyl-L-amino acid
   note: natural substrates, generic
   ids: MetaCyc RXN-18494; BRENDA BR52335
- beta-tubulin-glutamate ligase (EC 6.3.2.62): n ATP + [beta-tubulin]-L-glutamate + n L-glutamate = [beta-tubulin]-(gamma-(poly-alpha-L-glutamyl)-L-glutamyl)-L-glutamate + n ADP + n phosphate
   note: natural substrates, generic, polymer
   ids: MetaCyc RXN-20879; BRENDA BR52715
- tubulin-glutamate ligase (EC 6.3.2.61): n ATP + [tubulin]-L-glutamate + n L-glutamate = [tubulin]-(gamma-(poly-alpha-L-glutamyl)-L-glutamyl)-L-glutamate + n ADP + n phosphate
   note: natural substrates, generic, polymer
   ids: MetaCyc RXN-20883; BRENDA BR53383
- beta-tubulin-glutamate ligase (EC 6.3.2.62): ATP + [beta-tubulin]-L-glutamate + L-glutamate = [beta-tubulin]-(gamma-L-glutamyl)-L-glutamate + ADP + phosphate
   note: natural substrates
   ids: MetaCyc RXN-20876; BRENDA BR53386
- beta-tubulin-glutamate ligase (EC 6.3.2.62): ATP + [beta-tubulin]-(gamma-L-glutamyl)-L-glutamate + L-glutamate = [beta-tubulin]-(alpha-L-glutamyl-gamma-L-glutamyl)-L-glutamate + ADP + phosphate
   note: natural substrates
   ids: MetaCyc RXN-20877; BRENDA BR53387
- tubulin-glutamate ligase (EC 6.3.2.61); beta-tubulin-glutamate ligase (EC 6.3.2.62): ATP + [beta-tubulin]-(alpha-L-glutamyl-gamma-L-glutamyl)-L-glutamate + n L-glutamate = [beta-tubulin]-(gamma-(poly-alpha-L-glutamyl)-L-glutamyl)-L-glutamate + n ADP + n phosphate
   note: natural substrates, generic, polymer
   ids: MetaCyc RXN-20878; BRENDA BR53388
- glutamate-cysteine ligase (EC 6.3.2.2): ATP + L-glutamate + ethylamine = ADP + phosphate + N5-ethyl-L-glutamine
   note: natural substrates
   ids: KEGG R02929; MetaCyc RXN-12905; SABIO-RK 2788; BRENDA BR97
- D-Alanine-D-alanine ligase (EC 6.3.2.4): ATP + D-Ala + D-Met = ADP + phosphate + D-Ala-D-Met
   note: natural substrates
   ids: MetaCyc RXN-23257; BRENDA BS587
- D-alanine-alanyl-poly(glycerolphosphate) ligase (EC 6.3.2.16): ATP + D-alanine + alanyl-poly(glycerolphosphate) = ADP + phosphate + D-alanyl-alanyl-poly(glycerolphosphate)
   note: natural substrates
   ids: KEGG R04369; SABIO-RK 4065; BRENDA BR108
- tubulin-tyrosine ligase (EC 6.3.2.25): ATP + detyrosinated alpha-tubulin + L-tyrosine = alpha-tubulin + ADP + phosphate
   note: natural substrates
   ids: KEGG R04730; BRENDA BR118
- cyanophycin synthase (L-arginine-adding) (EC 6.3.2.30): ATP + [L-Asp(4-L-Arg)]n-L-Asp + L-Arg = ADP + phosphate + [L-Asp(4-L-Arg)]n+1
   note: natural substrates
   ids: SABIO-RK 13435; BRENDA BR48738
- L-arginine-specific L-amino acid ligase (EC 6.3.2.48): ATP + L-Arg + L-Xaa = ADP + phosphate + L-Arg-L-Xaa
   note: natural substrates, generic
   ids: BRENDA BR51431,BS429932
- gamma-glutamylhistamine synthase (EC 6.3.2.18): ATP + L-glutamate + histamine = products of ATP breakdown + Nalpha-gamma-L-glutamylhistamine
   note: natural substrates
   ids: KEGG R07643; BRENDA BR51471
- dihydrofolate synthase (EC 6.3.2.12); tetrahydrofolate synthase (EC 6.3.2.17): ATP + 10-formyl-5,6,7,8-tetrahydropteroylglutamate + L-glutamate = ADP + phosphate + 10-formyl-5,6,7,8-tetrahydropteroyl-Glu2
   note: natural substrates
   ids: KEGG R01654; BRENDA BS369057
- L-alanine-L-anticapsin ligase (EC 6.3.2.49): ATP + an L-amino acid + an L-amino acid = ADP + phosphate + L-aminoacyl-L-amino acid
   note: natural substrates, generic
   ids: KEGG R07642; BRENDA BS398757
- [amino group carrier protein]-L-2-aminoadipate ligase (EC 6.3.2.43): ATP + [LysW]-C-terminal-L-glutamate + L-2-aminoadipate = ADP + phosphate + [LysW]-gamma-(L-2-aminoadip-2-yl)-L-glutamate
   note: natural substrates, protein
   ids: BRENDA BS424678
- carnosine synthase (EC 6.3.2.11): L-histidine + beta-alanine + ATP = carnosine + AMP + diphosphate
   note: natural substrates
   ids: SABIO-RK 1403; BRENDA BS369027
- tetrahydrofolate synthase (EC 6.3.2.17): n-1 ATP + (6R)-10-Formyltetrahydropteroyldiglutamate + n-1 L-Glutamate <=> n-1 ADP + n-1 Orthophosphate + 10-Formyltetrahydrofolylpolyglutamate
   note: natural substrates, generic, polymer
   ids: KEGG R05197
- 3-methyl-D-ornithine---L-lysine ligase (EC 6.3.2.59): L-Lysine + (2R,3R)-3-Methylornithine + ATP <=> (2R,3R)-3-Methylornithinyl-N6-lysine + Products of ATP breakdown
   note: natural substrates
   ids: 
- N-acetylaspartylglutamylglutamate synthase (EC 6.3.2.42): ATP + N-Acetylaspartylglutamate + L-Glutamate <=> ADP + Orthophosphate + N-Acetylaspartylglutamylglutamate
   note: natural substrates
   ids: 
-  (EC 6.3.2): ATP + Tabtoxinine-beta-lactam + L-Threonine <=> ADP + Orthophosphate + Tabtoxin
   note: natural substrates
   ids: 
- glutamate---[amino group carrier protein] ligase (EC 6.3.2.60): L-Glutamate + alpha-Aminoadipate carrier protein LysW + ATP <=> LysW-L-glutamate + ADP + Orthophosphate
   note: natural substrates, protein
   ids: 
-  (EC 6.3.2): L-Propargylglycine + L-Glutamate <=> gamma-L-Glutamyl-L-propargylglycine
   note: natural substrates
   ids: 
-  (EC 6.3.2): L-Tryptophan + L-Phenylalanine <=> Cyclo(L-Trp-L-Phe)
   note: natural substrates
   ids: 
-  (EC 6.3.2): L-Tryptophan + L-Histidine <=> Histidyltryptophyldiketopiperazine
   note: natural substrates
   ids: 
- tubulin-tyrosine ligase (EC 6.3.2.25): ATP + detyrosinated alpha-tubulin + L-tyrosine = tyrosinated alpha-tubulin + ADP + phosphate + H+
   note: natural substrates
   ids: MetaCyc 6.3.2.25-RXN
- gamma-glutamylhistamine synthase (EC 6.3.2.18): histamine + L-glutamate + ATP = H+ + Nalpha-gamma-L-glutamylhistamine + ADP + phosphate
   note: natural substrates
   ids: MetaCyc GAMMA-GLUTAMYLHISTAMINE-SYNTHASE-RXN
- 3-methyl-D-ornithine---L-lysine ligase (EC 6.3.2.59): D-ornithine + L-lysine + ATP = N6-(D-ornithyl)-L-lysine + ADP + phosphate + H+
   note: |FRAME: CPD-217| is an unnatural substrate.; natural substrates
   ids: MetaCyc RXN-13083
-  (EC 6.3.2): L-tryptophan + anthranilate + ATP = (R)-benzodiazepinedione + AMP + diphosphate + H2O
   note: natural substrates
   ids: MetaCyc RXN-15667
- L-arginine-specific L-amino acid ligase (EC 6.3.2.48): L-arginine + proteinogenic amino acid + ATP = dipeptide with an N-terminal L-arginine + ADP + phosphate + H+
   note: natural substrates, generic, protein
   ids: MetaCyc RXN-16295
-  (EC 6.3.2): mycosporine glycine + L-serine + ATP = shinorine + AMP + diphosphate + H+
   note: natural substrates
   ids: MetaCyc RXN-17371
-  (EC 6.3.2.M1): ATP + UDP-4-amino-4-deoxy-beta-L-arabinopyranose + 2-oxoglutarate = UDP-aravonose + ADP + phosphate + H+
   note: natural substrates
   ids: MetaCyc RXN-18324
-  (EC 6.3.2.M1): ATP + UDP-4-amino-4,6-dideoxy-N-acetyl-beta-L-altrosamine + 2-oxoglutarate = UDP-solosamine + ADP + phosphate + H+
   note: natural substrates
   ids: MetaCyc RXN-18325
-  (EC 6.3.2.M1): ATP + UDP-4-amino-D-fucose + 2-oxoglutarate = UDP-yelose + ADP + phosphate + H+
   note: natural substrates
   ids: MetaCyc RXN-18326
- jasmonoyl-L-amino acid ligase (EC 6.3.2.52): jasmonate + L-alanine + ATP = jasmonoyl-L-alanine + AMP + diphosphate + H+
   note: natural substrates
   ids: MetaCyc RXN-18473
- glutamate-cysteine ligase (EC 6.3.2.2): L-glutamate + L-alanine + ATP = gamma-L-glutamyl-D-alanine + ADP + phosphate + H+
   note: natural substrates
   ids: MetaCyc RXN-20406
- glutathione synthase (EC 6.3.2.3): glycine + gamma-L-glutamyl-D-alanine + ATP = norophthalmate + ADP + phosphate + H+
   note: natural substrates
   ids: MetaCyc RXN-20407
- coenzyme F420-1:gamma-L-glutamate ligase (EC 6.3.2.34): oxidized factor 420-2 + L-glutamate + GTP = oxidized factor 420-3 + GDP + phosphate + H+
   note: natural substrates, generic, protein
   ids: MetaCyc RXN-20710
- coenzyme F420-1:gamma-L-glutamate ligase (EC 6.3.2.34): oxidized factor 420-3 + L-glutamate + GTP = oxidized factor 420-4 + GDP + phosphate + H+
   note: natural substrates, generic, protein
   ids: MetaCyc RXN-20711
- coenzyme F420-1:gamma-L-glutamate ligase (EC 6.3.2.34): oxidized factor 420-4 + L-glutamate + GTP = oxidized factor 420-5 + GDP + phosphate + H+
   note: natural substrates, generic, protein
   ids: MetaCyc RXN-20712
- coenzyme F420-1:gamma-L-glutamate ligase (EC 6.3.2.34): oxidized factor 420-5 + L-glutamate + GTP = oxidized factor 420-6 + GDP + phosphate + H+
   note: natural substrates, generic, protein
   ids: MetaCyc RXN-20713
- coenzyme F420-1:gamma-L-glutamate ligase (EC 6.3.2.34): oxidized factor 420-6 + L-glutamate + GTP = oxidized factor 420-7 + GDP + phosphate + H+
   note: natural substrates, generic, protein
   ids: MetaCyc RXN-20714
- coenzyme F420-1:gamma-L-glutamate ligase (EC 6.3.2.34): oxidized factor 420-7 + L-glutamate + GTP = oxidized factor 420-8 + GDP + phosphate + H+
   note: natural substrates, generic, protein
   ids: MetaCyc RXN-20715
- UDP-N-acetylmuramoyl-tripeptide-D-alanyl-D-alanine ligase (EC 6.3.2.10): UDP-MurNAc-L-Ala-gamma-D-Glu-meso-DAP + D-alanyl-D-lactate + ATP = UDP-N-acetyl-alpha-D-muramoyl-L-alanyl-gamma-D-glutamyl-meso-2,6-diaminopimeloyl-D-alanyl-D-lactate + ADP + phosphate + H+
   note: natural substrates
   ids: MetaCyc RXN-22608
-  (EC 6.3.2): ((R)-3-isocyanylbutanoyl)adenylate + soluble [acyl-carrier protein] = (3R)-3-isocyanobutanoyl-[acp] + AMP + H+
   note: natural substrates, generic, protein
   ids: MetaCyc RXN-22670
- tetrahydrofolate synthase (EC 6.3.2.17): (6S)-5-formyltetrahydrofolate + L-glutamate + ATP = (6S)-5-formyltetrahydrofolate + ADP + phosphate
   note: natural substrates
   ids: MetaCyc RXN-6341
- coenzyme gamma-F420-2:alpha-L-glutamate ligase (EC 6.3.2.32): oxidized factor 420-2 + L-glutamate + ATP = H+ + coenzyme alpha-F420-3 + ADP + phosphate
   note: natural substrates, generic, protein
   ids: MetaCyc RXN-8087
-  (EC 6.3.2): [protein] C-terminal L-glutamate + L-glutamate + ATP = [protein] C-terminal alpha-L-glutamate-alpha-L-glutamate + ADP + phosphate + H+
   note: natural substrates, protein
   ids: MetaCyc RXN0-6726
-  (EC 6.3.2): [protein chain elongation factor P]-L-lysine34 + (R)-beta-lysine + ATP = [a protein chain elongation factor EF-P]-N-(beta-L-lysyl)-L-lysine34 + AMP + diphosphate + H+
   note: natural substrates, protein
   ids: MetaCyc RXN0-6999
- UDP-N-acetylmuramate-L-alanyl-gamma-D-glutamyl-meso-2,6-diaminoheptanedioate ligase (EC 6.3.2.45): UDP-N-acetyl-alpha-D-muramate + L-alanyl-gamma-D-glutamyl-meso-2,6-diaminopimeloyl-D-alanine + ATP = UDP-MurNAc-L-Ala-gamma-D-Glu-meso-DAP-D-Ala + ADP + phosphate + H+
   note: natural substrates
   ids: MetaCyc RXN0-7022
- tetrahydrosarcinapterin synthase (EC 6.3.2.33): GTP + tetrahydromethanopterin + L-glutamate = GDP + phosphate + 5,6,7,8-tetrahydrosarcinapterin
   note: natural substrates
   ids: BRENDA BR49213
- L-asparagine:L-amino acid ligase (EC 6.3.2.B10): L-asparagine + L-amino acid + ATP = L-asparaginyl-L-amino acid + ADP + phosphate
   note: natural substrates, generic
   ids: BRENDA BR49961
- L-valine-specific L-amino acid ligase (EC 6.3.2.B16): n-1 ATP + n L-Xaa = n-1 ADP + n-1 phosphate + (Xaa)n
   note: natural substrates, generic, polymer
   ids: BRENDA BR51261
- glutamate---[amino group carrier protein] ligase (EC 6.3.2.60); [LysW]-C-terminal-L-glutamate ligase (EC 6.3.2.B19): ATP + [LysW]-C-terminal-L-glutamate + L-glutamate = ADP + phosphate + [LysW]-C-terminal-gamma-(L-glutamyl)-L-glutamate
   note: natural substrates, protein
   ids: BRENDA BR50907
- dapdiamide synthase (EC 6.3.2.47); 3-[[[(2R,3R)-3-carboxyoxiran-2-yl]carbonyl]amino]-L-alanine-L-valine ligase (EC 6.3.2.B15): ATP + 3-[[[(2R,3R)-3-carboxyoxiran-2-yl]carbonyl]amino]-L-alanine + L-valine = ADP + phosphate + 3-[[[(2R,3R)-3-carboxyoxiran-2-yl]carbonyl]amino]-L-alanyl-L-valine
   note: natural substrates
   ids: BRENDA BR51257
- 3-[[[(2R,3R)-3-carboxyoxiran-2-yl]carbonyl]amino]-L-alanine-L-valine ligase (EC 6.3.2.B15): ATP + (2E)-4-[[(2S)-2-amino-2-carboxyethyl]amino]-4-oxobut-2-enoate + L-isoleucine = ADP + phosphate + N-[(2S)-3-[[(2E)-4-amino-4-oxobut-2-enoyl]amino]-2-methylpropanoyl]-L-isoleucine
   note: natural substrates
   ids: BRENDA BR51259
- 3-[[[(2R,3R)-3-carboxyoxiran-2-yl]carbonyl]amino]-L-alanine-L-valine ligase (EC 6.3.2.B15): ATP + (2E)-4-[[(2S)-2-amino-2-carboxyethyl]amino]-4-oxobut-2-enoate + L-valine = ADP + phosphate + N-[(2S)-3-[[(2E)-4-amino-4-oxobut-2-enoyl]amino]-2-methylpropanoyl]-L-valine
   note: natural substrates
   ids: BRENDA BR51258
- 3-formyl-tyrosine ligase (EC 6.3.2.B23): ATP + 3-formyl-L-tyrosine + L-threonine = 3-formyl-L-tyrosyl-L-threonine + ADP + phosphate
   note: natural substrates
   ids: BRENDA BR51464
- 3-[[[(2R,3R)-3-carboxyoxiran-2-yl]carbonyl]amino]-L-alanine-L-valine ligase (EC 6.3.2.B15): ATP + (2E)-4-[[(2S)-2-amino-2-carboxyethyl]amino]-4-oxobut-2-enoate + L-leucine = ADP + phosphate + N-[(2S)-3-[[(2E)-4-amino-4-oxobut-2-enoyl]amino]-2-methylpropanoyl]-L-leucine
   note: natural substrates
   ids: BRENDA BR51260
- L-valine-specific L-amino acid ligase (EC 6.3.2.B16): 2 ATP + L-valine + 2 L-Baa = 2 ADP + 2 phosphate + L-Val-(L-Baa)2
   note: natural substrates
   ids: BRENDA BR51264
- L-valine-specific L-amino acid ligase (EC 6.3.2.B16): 3 ATP + 3 L-valine + L-Zaa = 3 ADP + 3 phosphate + L-Val-L-Val-L-Val-L-amino-acid-L-Zaa
   note: natural substrates
   ids: BRENDA BR51263
- L-valine-specific L-amino acid ligase (EC 6.3.2.B16): ATP + 2 L-valine + L-Yaa = 2 ADP + 2 phosphate + L-Val-L-Val-L-Yaa
   note: natural substrates
   ids: BRENDA BR51262
- glutamate-cysteine ligase (EC 6.3.2.2): ATP + L-glutamate + L-cysteine = ADP + phosphate + L-glutamyl-L-cysteine
   note: natural substrates
   ids: BRENDA BS427385
- N2-citryl-N6-acetyl-N6-hydroxylysine synthase (EC 6.3.2.38); aerobactin synthase (EC 6.3.2.39): 2 ATP + citrate + N6-acetyl-N6-hydroxy-L-lysine + H2O = 2 ADP + 2 phosphate + N6-acetyl-N2-citryl-N6-hydroxy-L-lysine
   note: natural substrates
   ids: BRENDA BR50214
- 3-[[[(2R,3R)-3-carboxyoxiran-2-yl]carbonyl]amino]-L-alanine-L-valine ligase (EC 6.3.2.B15): ATP + Nbeta-(R,R)-trans-epoxysuccinamoyl-(2S)-2,3-diaminopropionate + L-valine = ADP + phosphate + Nbeta-(R,R)-trans-epoxysuccinamoyl-(2S)-2,3-diaminopropionyl-L-valine
   note: natural substrates
   ids: BRENDA BS429198
- aerobactin synthase (EC 6.3.2.39): 2 ATP + N2-citryl-N6-acetyl-N6-hydroxy-L-lysine + N6-acetyl-N6-hydroxy-L-lysine + H2O = 2 ADP + 2 phosphate + aerobactin
   note: natural substrates
   ids: BRENDA BS419234
- tubulin-glutamate ligase (EC 6.3.2.61): ATP + [tubulin]-(gamma-L-glutamyl)-L-glutamate + L-glutamate = [tubulin]-(alpha-L-glutamyl-gamma-L-glutamyl)-L-glutamate + ADP + phosphate
   note: natural substrates
   ids: BRENDA BR53384
- tubulin-glutamate ligase (EC 6.3.2.61): ATP + [tubulin]-(alpha-L-glutamyl-gamma-L-glutamyl)-L-glutamate + n L-glutamate = [tubulin]-(gamma-(poly-alpha-L-glutamyl)-L-glutamyl)-L-glutamate + n ADP + n phosphate
   note: natural substrates
   ids: BRENDA BR53385
- [amino group carrier protein]-L-2-aminoadipate ligase (EC 6.3.2.43): ATP + an [amino group carrier protein]-C-terminal-L-glutamate + L-2-aminoadipate = ADP + phosphate + an [amino group carrier protein]-C-terminal-N-(1,5-dicarboxypentan-1-yl)-L-glutamine
   note: natural substrates
   ids: BRENDA BS458515
- L-alanine-L-anticapsin ligase (EC 6.3.2.49): ATP + L-leucine + an L-amino acid = ADP + phosphate + L-leucyl-L-amino acid
   note: natural substrates, generic
   ids: BRENDA BS398778
- UDP-N-acetylmuramoyl-L-alanine-D-glutamate ligase (EC 6.3.2.9): ATP + UDP-N-acetylmuramyl-L-alanine + D-glutamate = ADP + phosphate + UDP-N-acetylmuramoyl-L-alanyl-D-glutamate
   note: natural substrates
   ids: BRENDA BS398808
- tetrahydrofolate synthase (EC 6.3.2.17): ATP + methotrexate + L-glutamate = ADP + phosphate + L-glutamyl-methotrexate
   note: natural substrates
   ids: BRENDA BS442313
- tetrahydrofolate synthase (EC 6.3.2.17): ATP + tetrahydrofolate-Glu + L-glutamate = ADP + phosphate + tetrahydrofolyl-Glu2
   note: natural substrates
   ids: BRENDA BS370730
- tubulin-glutamate ligase (EC 6.3.2.61); beta-tubulin-glutamate ligase (EC 6.3.2.62); tubulin-glutamate ligase (EC 6.3.2.B3): ATP + alpha-tubulin + L-glutamate = L-glutamyl-alpha-tubulin + ADP + phosphate
   note: natural substrates
   ids: BRENDA BS398755
- polyglycylase (EC 6.3.2.B4): ATP + alpha-tubulin + glycine = glycyl-alpha-tubulin + ADP + phosphate
   note: natural substrates
   ids: BRENDA BR49099
- L-alanine-L-anticapsin ligase (EC 6.3.2.49): ATP + L-methionine + an L-amino acid = ADP + phosphate + L-methionyl-L-amino acid
   note: natural substrates, generic
   ids: BRENDA BS398779
- homoglutathione synthase (EC 6.3.2.23); glutathione synthase (EC 6.3.2.3): ATP + gamma-L-glutamyl-L-cysteine + L-serine = ADP + phosphate + gamma-L-glutamyl-L-cysteinyl-L-serine
   note: natural substrates
   ids: BRENDA BS427379
- polyglycylase (EC 6.3.2.B4): ATP + nucleosome assembly protein 1 + glycine = glycylated nucleosome assembly protein 1 + ADP + phosphate
   note: natural substrates
   ids: BRENDA BS398787
- UDP-N-acetylmuramoyl-tripeptide-D-alanyl-D-alanine ligase (EC 6.3.2.10): ATP + UDP-N-acetylmuramoyl-L-Ala-D-Glu-L-Lys + D-Ala-D-Ala = ADP + phosphate + UDP-N-acetylmuramoyl-L-Ala-D-Glu-L-Lys-D-Ala-D-Ala
   note: natural substrates
   ids: BRENDA BS401
- polyglycylase (EC 6.3.2.B4): ATP + 14-3-3 protein + glycine = glycyl-14-3-3 protein + ADP + phosphate
   note: natural substrates
   ids: BRENDA BS427360
- tubulin-glutamate ligase (EC 6.3.2.61); beta-tubulin-glutamate ligase (EC 6.3.2.62): n ATP + [alpha-tubulin]-L-glutamate + n L-glutamate = [alpha-tubulin]-(gamma-(poly-alpha-L-glutamyl)-L-glutamyl)-L-glutamate + n ADP + n phosphate
   note: natural substrates
   ids: BRENDA BS447812
- fumarate-(S)-2,3-diaminopropanoate ligase (EC 6.3.2.46): ATP + fumarate + (2S)-2,3-diaminopropionate = AMP + diphosphate + (2E)-4-[(2-amino-2-carboxyethyl)amino]-4-oxobut-2-enoate
   note: natural substrates
   ids: BRENDA BS429194
- enterobactin synthase (EC 6.3.2.14): ATP + arylated EntB + L-serine = enterobactin + AMP + diphosphate
   note: natural substrates, generic
   ids: BRENDA BS427369
- enterobactin synthase (EC 6.3.2.14): ATP + 2,3-dihydroxybenzoate + L-serine = N-(2,3-dihydroxybenzoyl)-L-serine + AMP + diphosphate
   note: natural substrates
   ids: BRENDA BS369029
- enterobactin synthase (EC 6.3.2.14): ATP + 2,3-dihydroxybenzoate + phosphopantetheinylated EntB = arylated EntB + AMP + diphosphate
   note: natural substrates, generic, protein
   ids: BRENDA BS427361